Organism: Homo sapiens
Type: enzyme
EC: 2.3.2.27
General function: Involved in protein binding
Domains: zf-C3HC4 (PF00097)

Associated metabolites
Adenosine monophosphate; Pyrophosphate; Adenosine triphosphate; Phosphate

Gene Ontology
Function: cation binding; metal ion binding; binding; ion binding; transition metal ion binding; zinc ion binding; protein binding

Protein: Praja 1 (gene PJA1, UniProt A2A322, HMDBP09304)